RAB9B (RAB9B, member RAS oncogene family)
Signalling relations curated in SPIKE. Organism: Homo sapiens.

- Member of: Rab GTPases (family)
- Upstream: MIR15A inhibits (-) RAB9B. phenotypic analysis of target gene [Calin 2008, PMID 18362358]
- Interacts with: RHOBTB3 (Y2H) [PMID 19490898]